Caption: Schematic diagram of fucoxanthin biosynthetic pathway in algae. (Redrawn based on the literature by Mikami [34] and Liang [35]) Carotenoid biosynthesis begins with the head-to-tail linkage of two C20 geranylgeranyl pyrophosphate (GGPP) molecules, which are catalyzed by the pys synthase to form phytoene. The synthesis process of lycopene and its associated enzymes are relatively conserved across all algae. Through the catalytic action of a series of enzymes, fucoxanthin is ultimately synthesized. The “?” in the diagram indicates an unknown enzyme in this synthetic pathway, signifying that the identity of this enzyme remains uncharacterized in algae. "*" indicates that the enzyme is unknown in algae. The five key enzymes involved in fucoxanthin biosynthesis selected in this experiment are highlighted in gray in the figure
Paper: Research on the Influence of Orthogonal Design Optimized Elicitor Combinations on Fucoxanthin Accumulation in Phaeodactylum tricornutum and Its Expression Regulation. Han Yang, et al. Mar Drugs. 2025 Jun;23(6). PMC12194264, F5
Pathway figure: Fucoxanthin biosynthetic pathway in algae
